Reaction: Phosphatidylethanolamine(16:0/16:1(9Z)) + 1,2-Diacyl-sn-glycerol (1-(9Z)-octadecenoyl,2-hexadecanoyl, 18:1(9Z)/16:0) = Triacylglycerol (18:1(9Z)/16:0/16:1(9Z)) + 1-hexadecanoyl-sn-glycero-3-phosphoethanolamine
Not balanced or not checked.
Compounds:
- Phosphatidylethanolamine(16:0/16:1(9Z)) (MNXM1093846; biggM:pe1601619Z)
- 1,2-Diacyl-sn-glycerol (1-(9Z)-octadecenoyl,2-hexadecanoyl, 18:1(9Z)/16:0) (MNXM146745; biggM:12dgr1819Z160)
- Triacylglycerol (18:1(9Z)/16:0/16:1(9Z)) (MNXM1094215; biggM:tag1819Z1601619Z)
- 1-hexadecanoyl-sn-glycero-3-phosphoethanolamine (MNXM32511; chebi:73004), C21H44NO7P, charge 0, SMILES CCCCCCCCCCCCCCCC(=O)OC[C@@H](O)COP(=O)([O-])OCC[NH3+]

The same reaction in each source database:
- BiGG: 1-Acyl-sn-glycero-3-phosphoethanolamine (n-C16:0) + Triacylglycerol (18:1(9Z)/16:0/16:1(9Z)) = 1,2-Diacyl-sn-glycerol (1-(9Z)-octadecenoyl,2-hexadecanoyl, 18:1(9Z)/16:0) + Phosphatidylethanolamine(16:0/16:1(9Z))

Names: Phospholipid: diacylglycerol acyltransferase (18:1(9Z)/16:0/16:1(9Z))

Source identifiers: BiGG PLDAGAT_OLE_PALM_HDE_PE_10_c
MetaNetX MNXR161844
